Zfpm1 (zinc finger protein, multitype 1)
Mus musculus, TRRUST v2

Content: regulatory links found by sentence-based text mining and checked by hand

Repressed targets (2):
- Gata3 (GATA binding protein 3): PMID 11971000
- Hamp (hepcidin antimicrobial peptide): PMID 24179092

Targets, direction not stated (3):
- Ms4a2 (membrane-spanning 4-domains, subfamily A, member 2): PMID 16522818
- Itga2b (integrin alpha 2b): PMID 12356738
- Fcer1g (Fc receptor, IgE, high affinity I, gamma polypeptide): PMID 16522818
